MNXR158239: reaction in the MetaNetX namespace

Reaction: Hmbpp c (MNXM1093189) + 2 an oxidized ferredoxin [iron-sulfur] cluster (MNXM178) + H2O (WATER) = 2-C-methyl-D-erythritol 2,4-cyclic diphosphate (MNXM1168) + 2 a reduced ferredoxin [iron-sulfur] cluster (MNXM169)
Not balanced or not checked.
Compounds:
- Hmbpp c (MNXM1093189; biggM:hmbpp)
- an oxidized ferredoxin [iron-sulfur] cluster (MNXM178; metacycM:Oxidized-ferredoxins), Fe2S2*8, charge 2, SMILES [*][*][Fe+3]1([*][*])[S-2][Fe+3]([*][*])([*][*])[S-2]1
- H2O (WATER; mnx:WATER), H2O, charge 0, SMILES [H]O[H]
- 2-C-methyl-D-erythritol 2,4-cyclic diphosphate (MNXM1168; chebi:58483), C5H10O9P2, charge -2, SMILES C[C@@]1(CO)OP(=O)([O-])OP(=O)([O-])OC[C@H]1O
- a reduced ferredoxin [iron-sulfur] cluster (MNXM169; metacycM:Reduced-ferredoxins), Fe2S2*8, charge 1, SMILES [*][*][Fe+2]1([*][*])[S-2][Fe+3]([*][*])([*][*])[S-2]1

The same reaction in each source database:
- BiGG HMEDS: H2O H2O + 2 Oxidized ferredoxin + Hmbpp c = 2-C-methyl-D-erythritol 2,4-cyclodiphosphate + 2 Reduced ferredoxin
